Fibrosis, neurodegeneration, and cerebral angiomatosis
KEGG disease H02695
Category: Congenital malformation

Fibrosis, neurodegeneration, and cerebral angiomatosis (FINCA) is a novel autosomal recessive disease characterized by early-onset cerebropulmonary symptoms, malabsorption, growth failure, recurrent infections, hemolytic anemia, liver dysfunction, and lung fibrosis that leads to respiratory failure and death. It has been reported that mutations in NHLRC2 cause FINCA.

Genes
- NHLRC2 (NHL repeat containing 2)

Classification
- Human diseases in ICD-11 classification > 20 Developmental anomalies > Multiple developmental anomalies or syndromes > LD20  Syndromes with central nervous system anomalies as a major feature

Cross-references
- ICD-11: LD20.Y
- OMIM: 618278

References
- Brodsky NN et al. Novel compound heterozygous variants in NHLRC2 in a patient with FINCA syndrome. J Hum Genet 65:911-915 (2020) doi:10.1038/s10038-020-0776-0
- Uusimaa J et al. NHLRC2 variants identified in patients with fibrosis, neurodegeneration, and cerebral angiomatosis (FINCA): characterisation of a novel cerebropulmonary  disease. Acta Neuropathol 135:727-742 (2018) doi:10.1007/s00401-018-1817-z
